GAT4 (SGD:S000001452)
Organism: Saccharomyces cerevisiae S288C
Type: Gene Ontology causal activity model

Annotated activities:
- GAT4 acts in positive regulation of transcription by RNA polymerase II (part of cellular response to zinc ion starvation; input ZRT1) [PMID 10392447]
- GAT4 has sequence-specific DNA binding [PMID 19158363]
- GAT4 has zinc ion binding [PMID 30358795]
Other statements:
- GAT4 (located in nucleus) [PMID 24390141]